VTC4, L-galactose-1-phosphate phosphatase (Arabidopsis thaliana)

Lipid-related gene in the LIPID MAPS Proteome Database (LMP010531). Gene ID 821206. UniProt B3H749, F4IYH1, Q9M8S8.

Synonyms: F13E7.19; F13E7_19; VTC4
Summary: Encodes a L-galactose-1-phosphate phosphatase, involved in ascorbate biosynthesis.
GO process: phosphatidylinositol phosphorylation (IEA)
Domains: Inositol monophosphatase, Lithium-sensitive; Inositol monophosphatase, conserved site; Inositol monophosphatase, metal-binding site; Inositol_monophosphatase